nr5a5, nuclear receptor subfamily 5, group A, member 5 (Danio rerio)

Lipid-related gene in the LIPID MAPS Proteome Database (LMP011785). Gene ID 407626. UniProt Q98ST8, Q08BE9.

Synonyms: ff1c; fd46g06; wu:fd46g06; zgc:111842; zgc:153866
Similarity: Belongs to the nuclear hormone receptor family.
Similarity: Contains nuclear receptor DNA-binding domain.
GO function: sequence-specific DNA binding (IEA); sequence-specific DNA binding transcription factor activity (IEA); steroid hormone receptor activity (IEA); zinc ion binding (IEA)
GO process: transcription, DNA-templated (IEA)
GO component: nucleus (IEA)
Domains: Nuclear hormone receptor, ligand-binding; Nuclear hormone receptor, ligand-binding, core; Steroid hormone receptor; Steroidogenic_factor_1; Zinc finger, NHR/GATA-type; Zinc finger, nuclear hormone receptor-type